Text mining of the figure suggests these Homo sapiens genes: CGAS, TLR9, MYD88, TLR8, TLR7, TLR3, NOD2, MAVS, RNASEL
Text mining of the figure suggests these Mus musculus genes: Ds, Cgas, Tlr9, Myd88, Tlr8, Tlr7, Tlr3, Nod2, Mavs, Rnasel

Caption: Interferon production in response to heterologous nucleic acid invasion. The illustration of the recognition of different types of viral nucleic acids by host cells and their downstream responses. dsDNA-dependent cGAS induces IFN production via the GMP-AMP pathway. cpGDNA-dependent TLR9 induces IFN production via the MyD88 pathway. dsRNA induces IFN production via the TLR3/TRIF pathway or the RIG-I family/MAVS pathway, or it can be recognized by OAS, producing 2-5A, thereby activating RNA enzymes or activating the intracytoplasmic RNA sensors. ssRNA induces IFN production via the TLR7(TLR8)/MyD88 pathways or NOD2/MAVS pathways.
Paper: When does hepatitis B virus meet long-stranded noncoding RNAs?. Bingxin Lei, et al. Front Microbiol. 2022;13:962186. PMC9479684, F2
Pathway figure: When does hepatitis B virus meet long-stranded noncoding RNAs?
